Reaction: H2O + O2 + L-Cystine <-> NH3 + H2O2 + 2-Oxo-2-amino-beta-dithiolactic acid (SABIO-RK)

Ophiophagus hannah: L-amino-acid oxidase (EC 1.4.3.2).
  L-Cystine + H2O + O2 => NH3 + 2-Oxo-2-amino-beta-dithiolactic acid + H2O2; rate law Michaelis-Menten; pH 8.5, 25 °C; kcat 11.9 s^-1, kcat/Km(L-Cystine) 1.423e+04 M^-1 s^-1, Km(L-Cystine) 0.00083 M, concentration(unknown compound) 0.005 mg/ml